Curated chemical-gene interactions, Comparative Toxicogenomics Database
Organism: organism not stated

Interactions in context:
- [the compound co-treated with NR1I2 protein] results in increased expression of CYP3A23-3A1 mRNA (PMID 10707959)
- the compound promotes the reaction [PSMC5 protein binds to ESR1 protein] (PMID 14702340)
- the compound promotes the reaction [PSMC5 protein binds to ESR2 protein] (PMID 14702340)
- the compound promotes the reaction [NCOA1 protein binds to NR1I2 protein] (PMID 10707959)
- the compound promotes the reaction [NRIP1 protein binds to NR1I2 protein] (PMID 10707959)
- the compound binds to and results in increased activity of PPARA protein (PMID 15521013)

Effects on cell and tissue processes:
- [[Copper binds to the compound binds to 1,10-phenanthroline] which co-treated with imidazole] results in increased hydrogen peroxide catabolic process (PMID 22659117)
- [[Copper binds to the compound binds to 2,2'-Dipyridyl] which co-treated with imidazole] results in increased hydrogen peroxide catabolic process (PMID 22659117)
- [Manganese binds to the compound binds to 1,10-phenanthroline] which results in increased hydrogen peroxide catabolic process (PMID 22659117)
- the compound analog affects ncRNA metabolic process (PMID 27864543)
- [Copper binds to the compound binds to 1,10-phenanthroline] which results in increased removal of superoxide radicals (PMID 22659117)
- [[Copper binds to the compound binds to 1,10-phenanthroline] which results in increased removal of superoxide radicals] which results in increased chemical synthesis of Hydrogen Peroxide (PMID 22659117)
- [Copper binds to the compound binds to 2,2'-Dipyridyl] which results in increased removal of superoxide radicals (PMID 22659117)
- [[Copper binds to the compound binds to 2,2'-Dipyridyl] which results in increased removal of superoxide radicals] which results in increased chemical synthesis of Hydrogen Peroxide (PMID 22659117)

Compound: phthalic acid (MeSH C032279)
